Pathway figure: Hypothesis of XIST/TSIX/PD-L1 regulation
Paper: XIST and TSIX: Novel Cancer Immune Biomarkers in PD-L1-Overexpressing Breast Cancer Patients. Esraa A. Salama, et al. Front Oncol. 2019;9:1459. PMC6966712, Figure 8
Possible Homo sapiens genes, matched automatically to the figure's text: TSIX, XIST, NANOG, MTOR

Caption: Hypothesis of XIST/TSIX/PD-L1 regulation. In cancer cells, high- programmed cell death protein 1 ligand (PD-L1) expression sustains high level of both OCT4 and NANOG via PI3K/AKT/mTOR pathway activation, which results in sustained cancer cell stemness and tumor renewal. High level of OCT4 and Nanog will affect XIST and TSIX expression, resulting in repression of XIST expression and maintenance of high TSIX expression.
